myef2 (ZFIN:ZDB-GENE-051120-114)
Organism: Danio rerio
Type: Gene Ontology causal activity model

Annotated activities:
- myef2 acts causally upstream of or within definitive hemopoiesis [PMID 22801375]